Target: EIF4ENIF1
Organism: Homo sapiens
Identifier: Q9NRA8
Protein name: Eukaryotic translation initiation factor 4E transporter

Regulation collected from pathway and interaction resources:
MAPK1 (Mitogen-activated protein kinase 1) acts on EIF4ENIF1 [NetworKIN, iPTMnet; PMID 17570479]
MAPK8 (Mitogen-activated protein kinase 8) activates EIF4ENIF1 [HPRD, PhosphoSite, SIGNOR, iPTMnet, phosphoELM; PMID 22966201]
Signalling regulators without a cited paper, each activates EIF4ENIF1: CDK4, CSNK1E, DYRK4, MAPK9, MAPKAPK5, NEK2, NEK9, PDPK1, PIM2, PRKACA, PRKCD, RPS6KB1, STK3, TNNI3K, WEE1 [PhosphoNetworks, Wang]; RPS6KA2 [Wang]
Phosphorylation at Ser301 by MAPK8 [HPRD, PhosphoSite, SIGNOR; PMID 22966201]
Phosphorylation at Ser374 by MAPK8 [HPRD, PhosphoSite, SIGNOR; PMID 22966201]
Phosphorylation at Ser513 by MAPK8 [HPRD, PhosphoSite, SIGNOR, phosphoELM; PMID 22966201]
Phosphorylation at Ser587 by MAPK8 [HPRD, PhosphoSite, SIGNOR; PMID 22966201]
Phosphorylation at Ser693 by MAPK8 [HPRD, PhosphoSite, SIGNOR, phosphoELM; PMID 22966201]
Phosphorylation at Ser752 by MAPK8 [PhosphoSite, SIGNOR; PMID 22966201]
Binding partners, no direction known: ATXN1 [HPRD, IntAct, SPIKE; PMID 16713569, 32814053]; DDX6 [HINT, HuRI, IntAct; PMID 26184334, 26489469, 29510985, 35271311, 25416956, 32296183]; EFHC1 [HINT, IntAct; PMID 25910212, 25416956]; EIF4E [HINT, HPRD, InnateDB, IntAct, Lit-BM-17, SPIKE; PMID 10856257, 33961781, 34133714, 16189514, 16467844, 19060904, 25416956, 24722188, 26186194, 16713569]; EIF4E2 [HINT, HPRD, HuRI, IntAct, SPIKE; PMID 33961781, 16189514, 19060904, 16713569]; SMAD3 [HPRD, SPIKE; PMID 14651998, 16713569]

Intercellular roles and location: intracellular